# Klkb1
Organism: Mus musculus
Protein name: Plasma kallikrein

Ligands in cell-cell communication lists:
- Kng1 (Kininogen-1): listed by Ding 2016